rps6ka3a (ZFIN:ZDB-GENE-030219-119)
Organism: Danio rerio
Type: Gene Ontology causal activity model

Annotated activities:
- rps6ka3a acts causally upstream of or within skin development [PMID 22623957]
- rps6ka3a acts causally upstream of or within digestive tract development [PMID 17222402]